MRPL28: pathway-derived functional interactions
Reactome functional interaction network. Organism: Homo sapiens.

MRPL28 is acted on by [catalysis, same complex, shared input] AURKAIP1, CHCHD1, DAP3, ERAL1, KGD4, MRPS10, MRPS11, MRPS12, MRPS14, MRPS15, MRPS16, MRPS17, MRPS18A, MRPS18B, MRPS18C, MRPS2, MRPS21, MRPS22, MRPS23, MRPS24, MRPS25, MRPS26, MRPS27, MRPS28, MRPS30, MRPS31, MRPS33, MRPS34, MRPS35, MRPS5, MRPS6, MRPS7, MRPS9, PTCD3.
MRPL28 is acted on by [catalysis, shared input] MTIF2, MTIF3.
MRPL28 is functionally linked, without direction, to [same complex, shared input] GFM1, GFM2, MRPL58, MRRF, MTRF1L, TUFM.
MRPL28 is functionally linked, without direction, to [same complex] GADD45GIP1, MRPL1, MRPL10, MRPL11, MRPL12, MRPL13, MRPL14, MRPL15, MRPL16, MRPL17, MRPL18, MRPL19, MRPL2, MRPL20, MRPL21, MRPL22, MRPL23, MRPL24, MRPL27, MRPL3, MRPL30, MRPL32, MRPL33, MRPL34, MRPL35, MRPL36, MRPL37, MRPL38, MRPL39, MRPL4, MRPL40, MRPL41, MRPL42, MRPL43, MRPL44, MRPL45, MRPL46, MRPL47, MRPL48, MRPL49, MRPL50, MRPL51, MRPL52, MRPL53, MRPL54, MRPL55, MRPL57, MRPL9, OXA1L.